Pathway: 3',5'-cyclic AMP degradation
Organism: Mus musculus (Mouse)

Class: Purine metabolism

Sub-pathway: AMP from 3',5'-cyclic AMP
Step 1 of 1: cAMP and cAMP-inhibited cGMP 3',5'-cyclic phosphodiesterase 10A, gene Pde10a, UniProt Q8CA95, EC 3.1.4.17
  a nucleoside 3',5'-cyclic phosphate + H2O = a nucleoside 5'-phosphate + H(+) [RHEA:14653] PMID:10359840
  3',5'-cyclic AMP + H2O = AMP + H(+) [RHEA:25277] PMID:10359840
  3',5'-cyclic GMP + H2O = GMP + H(+) [RHEA:16957] PMID:10359840
  Cofactors: a divalent metal cation
  Location: Cytoplasm, cytosol
  Function: Plays a role in signal transduction by regulating the intracellular concentration of cyclic nucleotides (PubMed:10359840). Can hydrolyze both cAMP and cGMP, but has higher affinity for cAMP and is more efficient with cAMP as substrate (PubMed:10359840). May play a critical role in regulating cAMP and cGMP levels in the striatum, a region of the brain that contributes to the control of movement and cognition (PubMed:10359840, PubMed:14751289, PubMed:27058446).
  Evidence for the pathway: experimental (PMID:10359840)
Step 1 of 1: 3',5'-cyclic-AMP phosphodiesterase 4A, gene Pde4a, UniProt O89084, EC 3.1.4.53
  3',5'-cyclic AMP + H2O => AMP + H(+) [RHEA:25277] PMID:11267656
  Cofactors: Zn(2+), Mg(2+), Mn(2+)
  Regulation: [Isoform 2]: Inhibited by rolipram and diazepam.
  Location: Cytoplasm, cytosol. Membrane; Peripheral membrane protein
  Evidence for the pathway: curator inference (PMID:11267656)
Step 1 of 1: 3',5'-cyclic-AMP phosphodiesterase 4C, gene Pde4c, UniProt Q3UEI1, EC 3.1.4.53
  3',5'-cyclic AMP + H2O => AMP + H(+) [RHEA:25277]
  Cofactors: Zn(2+), Mg(2+), Mn(2+)
  Location: Cell projection, cilium
  Function: Hydrolyzes the second messenger cAMP, which is a key regulator of many important physiological processes.
  Evidence for the pathway: by similarity
Step 1 of 1: 3',5'-cyclic-AMP phosphodiesterase 4D, gene Pde4d, UniProt Q01063, EC 3.1.4.53
  3',5'-cyclic AMP + H2O => AMP + H(+) [RHEA:25277]
  Cofactors: Zn(2+), Mg(2+), Mn(2+)
  Regulation: Inhibited by rolipram. Activated by phosphatidic acid (By similarity).
  Location: Cytoplasm. Membrane. Cytoplasm, cytoskeleton. Cytoplasm, cytoskeleton, microtubule organizing center, centrosome. Apical cell membrane
  Function: Hydrolyzes the second messenger cAMP, which is a key regulator of many important physiological processes.
Step 1 of 1: High affinity 3',5'-cyclic-AMP phosphodiesterase 7A, gene Pde7a, UniProt P70453, EC 3.1.4.53
  3',5'-cyclic AMP + H2O = AMP + H(+) [RHEA:25277] PMID:11027622
  Cofactors: a divalent metal cation
  Location: Cytoplasm, cytosol
  Evidence for the pathway: experimental (PMID:11027622)
Step 1 of 1: 3',5'-cyclic-AMP phosphodiesterase 7B, gene Pde7b, UniProt Q9QXQ1, EC 3.1.4.53
  3',5'-cyclic AMP + H2O = AMP + H(+) [RHEA:25277] PMID:10872825
  Cofactors: a divalent metal cation
  Regulation: Inhibited by dipyridamole, IBMX and SCH 51866. Insensitive to zaprinast, rolipram, and milrinone.
  Function: Hydrolyzes the second messenger cAMP, which is a key regulator of many important physiological processes (PubMed:10872825). May be involved in the control of cAMP-mediated neural activity and cAMP metabolism in the brain (By similarity).
  Evidence for the pathway: curator inference (PMID:10872825)
Step 1 of 1: High affinity cAMP-specific and IBMX-insensitive 3',5'-cyclic phosphodiesterase 8A, gene Pde8a, UniProt O88502, EC 3.1.4.53
  3',5'-cyclic AMP + H2O => AMP + H(+) [RHEA:25277] PMID:9671792
  Cofactors: a divalent metal cation
  Regulation: Inhibited by dipyridimole. Insensitive to selective PDE inhibitor rolipram and to the non-selective inhibitor, IBMX.
  Function: Hydrolyzes the second messenger cAMP, which is a key regulator of many important physiological processes. May be involved in maintaining basal levels of the cyclic nucleotide and/or in the cAMP regulation of germ cell development. Binding to RAF1 reduces RAF1 'Ser-259' inhibitory-phosphorylation and stimulates RAF1-dependent EGF-activated ERK-signaling. Protects against cell death induced by hydrogen peroxide and staurosporine.
Step 1 of 1: High affinity cAMP-specific and IBMX-insensitive 3',5'-cyclic phosphodiesterase 8B, gene Pde8b, UniProt E9Q4S1, EC 3.1.4.53
  3',5'-cyclic AMP + H2O = AMP + H(+) [RHEA:25277]
  Cofactors: a divalent metal cation
  Function: Hydrolyzes the second messenger cAMP, which is a key regulator of many important physiological processes. May be involved in specific signaling in the thyroid gland (By similarity).
